Equation: adenosine 5'-tetraphosphate + H2O = phosphate + ATP + H(+)
Left side:
- adenosine 5'-tetraphosphate [adenosine 5'-tetraphosphate(5−)]: CHEBI:58450; formula C10H12N5O16P4, charge -5; SMILES Nc1ncnc2c1ncn2[C@@H]1O[C@H](COP(=O)([O-])OP(=O)([O-])OP(=O)([O-])OP(=O)([O-])[O-])[C@@H](O)[C@H]1O
- H2O [water]: CHEBI:15377; formula H2O, charge 0; SMILES O
Right side:
- phosphate [hydrogenphosphate]: CHEBI:43474; formula HO4P, charge -2; SMILES O=P([O-])([O-])O
- ATP [ATP(4−)]: CHEBI:30616; formula C10H12N5O13P3, charge -4; SMILES Nc1ncnc2c1ncn2[C@@H]1O[C@H](COP(=O)([O-])OP(=O)([O-])OP(=O)([O-])[O-])[C@@H](O)[C@H]1O
- H(+) [hydron]: CHEBI:15378; formula H, charge 1; SMILES [H+]
Reaction SMILES (left to right): NC1=NC=NC2=C1N=CN2[C@@H]1O[C@H](COP(=O)([O-])OP(=O)([O-])OP(=O)([O-])OP(=O)([O-])[O-])[C@@H](O)[C@H]1O.[H]O[H]>>O=P([O-])([O-])O.NC1=NC=NC2=C1N=CN2[C@@H]1O[C@H](COP(=O)([O-])OP(=O)([O-])OP(=O)([O-])[O-])[C@@H](O)[C@H]1O.[H+]
Status: approved, chemically balanced.

Enzymes curated in Swiss-Prot (4 proteins, 4 organisms):
- Homo sapiens (Human): PRUNE1 (Q86TP1; physiological direction left-to-right; experimental; PMID:18700747)
- Bos taurus (Bovine): PRUNE1 (Q5E9Y6; physiological direction left-to-right; by similarity)
- Mus musculus (Mouse): Prune1 (Q8BIW1; physiological direction left-to-right; by similarity)
- Rattus norvegicus (Rat): Prune1 (Q6AYG3; physiological direction left-to-right; by similarity)

Literature: PMID:18700747, PMID:4287215

Enzyme classification: EC 3.6.1.14, adenosine-tetraphosphatase
Gene Ontology function: GO:0047624 adenosine-tetraphosphatase activity
Cross-references: MetaCyc ADENOSINE-TETRAPHOSPHATASE-RXN; KEGG R00128
Rhea entry RHEA:24500.
